MNXR194331: reaction in the MetaNetX namespace

Reaction: tetradecanoyl-[ACP] + diphosphate + AMP = holo-[ACP] + tetradecanoate + ATP
Not balanced or not checked.

The same reaction in each source database:
- Rhea 64888: tetradecanoate + holo-[ACP] + ATP = tetradecanoyl-[ACP] + AMP + diphosphate
